Sbds (MGI:MGI:1913961)
Organism: Mus musculus
Type: Gene Ontology causal activity model

Annotated activities:
- Sbds acts causally upstream of or within inner cell mass cell proliferation (occurs in inner cell mass; acts on population of early embryonic cell (metazoa)) [PMID 16914746]